Enzyme class EC 2.9.1.-: Transferases > Transferring selenium-containing groups > Selenotransferases

Members:

- EC 2.9.1.1: L-seryl-tRNA(Sec) selenium transferase. L-seryl-tRNA(Sec) + selenophosphate + H(+) = L-selenocysteinyl-tRNA(Sec) + phosphate
- EC 2.9.1.2: O-phospho-L-seryl-tRNA(Sec):L-selenocysteinyl-tRNA synthase. O-phospho-L-seryl-tRNA(Sec) + selenophosphate + H2O = L-selenocysteinyl-tRNA(Sec) + 2 phosphate
- EC 2.9.1.3: tRNA 2-selenouridine synthase. 5-methylaminomethyl-2-thiouridine(34) in tRNA + selenophosphate + (2E)-geranyl diphosphate + H2O + H(+) = 5-methylaminomethyl-2-selenouridine(34) in tRNA + (2E)-thiogeraniol + phosphate + diphosphate
- EC 2.9.1.n1: Transferred entry: 2.9.1.2 (O-phospho-L-seryl-tRNA(Sec):L-selenocysteinyl-tRNA synthase)
